Mir551b (MGI:MGI:3691605)
Organism: Mus musculus
Type: Gene Ontology causal activity model

Annotated activities:
- Mir551b acts causally upstream of or within long-term synaptic potentiation [expression pattern: PMID 25858512]